STM_v1_0: Pentose Phosphate Pathway
Organism: Salmonella enterica subsp. enterica serovar Typhimurium str. LT2
10 reactions and 16 genes.

1. Glucose 6-phosphate dehydrogenase (G6PDH2r), EC 1.1.1.363, 1.1.1.49
   D-Glucose 6-phosphate + NADP+ <-> 6-phospho-D-glucono-1,5-lactone + H+ + NADPH  (cytosol)
   Genes: zwf

2. 6-phosphogluconolactonase (PGL), EC 3.1.1.31
   6-phospho-D-glucono-1,5-lactone + H2O -> 6-Phospho-D-gluconate + H+  (cytosol)
   Genes: ybhE

3. 6-phosphogluconate dehydratase (EDD), EC 4.2.1.12
   6-Phospho-D-gluconate -> 2-Dehydro-3-deoxy-D-gluconate 6-phosphate + H2O  (cytosol)
   Genes: edd

4. 2-dehydro-3-deoxy-phosphogluconate aldolase (EDA), EC 4.1.2.14, 4.1.2.55
   2-Dehydro-3-deoxy-D-gluconate 6-phosphate -> Glyceraldehyde 3-phosphate + Pyruvate  (cytosol)
   Genes: eda

5. Transketolase (TKT1), EC 2.2.1.1
   Alpha-D-Ribose 5-phosphate + D-Xylulose 5-phosphate <-> Glyceraldehyde 3-phosphate + Sedoheptulose 7-phosphate  (cytosol)
   Genes: tktA or tktB or STM2341 or STM2340

6. Transketolase (TKT2), EC 2.2.1.1
   D-Erythrose 4-phosphate + D-Xylulose 5-phosphate <-> D-Fructose 6-phosphate + Glyceraldehyde 3-phosphate  (cytosol)
   Genes: tktA or tktB or STM2341 or STM2340

7. Transaldolase (TALA), EC 2.2.1.2
   Glyceraldehyde 3-phosphate + Sedoheptulose 7-phosphate <-> D-Erythrose 4-phosphate + D-Fructose 6-phosphate  (cytosol)
   Genes: talA or talB

8. Phosphogluconate dehydrogenase (GND), EC 1.1.1.44, 1.1.1.351
   6-Phospho-D-gluconate + NADP+ -> CO2 + NADPH + D-Ribulose 5-phosphate  (cytosol)
   Genes: gnd

9. Ribulose 5-phosphate 3-epimerase (RPE), EC 5.1.3.1
   D-Ribulose 5-phosphate <-> D-Xylulose 5-phosphate  (cytosol)
   Genes: rpe or STM4080 or STM1617

10. Ribose-5-phosphate isomerase (RPI), EC 5.3.1.6
   Alpha-D-Ribose 5-phosphate <-> D-Ribulose 5-phosphate  (cytosol)
   Genes: rpiA or STM1933